Betaine biosynthesis via choline pathway in Ectopseudomonas mendocina (strain ymp) (Pseudomonas mendocina)

Class: Amine and polyamine biosynthesis

Regulator: HTH-type transcriptional regulator BetI, gene betI (Pmen_0483), UniProt A4XPI7
  Function: Repressor involved in the biosynthesis of the osmoprotectant glycine betaine. It represses transcription of the choline transporter BetT and the genes of BetAB involved in the synthesis of glycine betaine (By similarity).

Sub-pathway: betaine aldehyde from choline (cytochrome c reductase route)
Step 1 of 1: Oxygen-dependent choline dehydrogenase, gene betA (Pmen_0481), UniProt A4XPI5, EC 1.1.99.1, 1.2.1.8
  choline + A = betaine aldehyde + AH2 [RHEA:17433]
  betaine aldehyde + NAD(+) + H2O = glycine betaine + NADH + 2 H(+) [RHEA:15305]
  Cofactors: FAD
  Evidence for the pathway: by sequence model

Sub-pathway: betaine from betaine aldehyde
Step 1 of 1: Betaine aldehyde dehydrogenase, gene betB (Pmen_0482), UniProt A4XPI6, EC 1.2.1.8
  betaine aldehyde + NAD(+) + H2O => glycine betaine + NADH + 2 H(+) [RHEA:15305]
  Cofactors: K(+)
  Evidence for the pathway: by sequence model
